C1b-C2b:*-*:C1c+C5a-C2c+C5a; C1c-C2c:*-*:C1a+C1b+C1b-C1a+C1b+C2b
KEGG reaction class RC01893 (atom-type changes at the reaction centre, the different atoms and the matched atoms)

[Substrate-product pairs]
Geranoyl-CoA / Citronellyl-CoA

[Reactions]
Citronellyl-CoA + Acceptor <=> Geranoyl-CoA + Reduced acceptor (R08089)

[Pathways]
Pinene, camphor and geraniol degradation (rn00907)
Microbial metabolism in diverse environments (rn01120)

[Orthologs]
citronellyl-CoA dehydrogenase [EC:1.3.99.-] (K11731)
